Relations of Homo sapiens MIER2 in Comparative Toxicogenomics Database, through Pathway Commons

MIER2 is affected by Aflatoxin B2 alpha [PMID 30157460]; FR900359 [PMID 37730182]; N(alpha)-methyl-L-tryptophan [PMID 31054353]; aflatoxin B1 [PMID 30157460]; aristolochic acid A [PMID 33212167]; benzo[a]pyrene [PMID 27901495, 30157460]; benzo[e]pyrene [PMID 30157460]; bisphenol A [PMID 31601247]; caffeine [PMID 35688186]; cobalt dichloride [PMID 19376846]; cyclosporin A [PMID 25562108]; dicrotophos [PMID 28302478]; fulvestrant [PMID 31601247]; methapyrilene [PMID 30157460]; urethane [PMID 28818685]; valproic acid [PMID 29154799].